Candidate Homo sapiens genes, from OCR of the figure and alias matching: TLR4, LDHA, STAT3, PDK1, GH2, TERC, MAX

Caption: Expression patterns of the HIF-1 signaling pathway in five common carp organs: All target genes are colored in gold, and organ-specificity is shown at different points. Purple: brain, gray: gill, orange: head kidney (HK), red: liver, and blue: intestine.
Paper: Comparative Transcriptome Analysis of Organ-Specific Adaptive Responses to Hypoxia Provides Insights to Human Diseases. Kuo-Sheng Hung, et al. Genes (Basel). 2022 Jun;13(6):1096. PMC9222487, F8
Pathway figure: Comparative Transcriptome Analysis of Organ-Specific Adaptive Responses to Hypoxia Provides Insights to Human Diseases
